Regulon: HrcA regulon
Organism: Lactobacillus salivarius subsp. salivarius UCC118
Source: RegPrecise 3
Regulator type: Transcription factor
Regulation mode: repressor
Size: 6 genes in 2 operons
Method: comparative genomics reconstruction; positions are relative to the first gene's start codon
Biological process: Heat shock response
Effector: Heat shock
Regulator family: HrcA
Regulator locus tag: LSL_0576
Regulog: HrcA - Lactobacillaceae

Regulated operons:
- groS-groL. Sites: TTAGCACTCTAATGTGTCGAGTGATAA at -135 (score 6.4); TTAGCACTCAAGAGTTGAGAGTGCTAA at -61 (score 7). Genes: groS (LSL_1212): Heat shock protein 60 family co-chaperone GroES; groL (LSL_1211): Heat shock protein 60 family chaperone GroEL.
- hrcA-grpE-dnaK-dnaJ. Site: TTAGCACTCTAATGTGTTAAGTGCTAA at -41 (score 6.6). Genes: hrcA (LSL_0576): Heat shock response transcriptional regulator HrcA, HrcA family; grpE (LSL_0577): Heat shock protein GrpE; dnaK (LSL_0578): Chaperone protein DnaK; dnaJ (LSL_0579): Chaperone protein DnaJ.
